Organism: Pseudomonas aeruginosa PAO1
Location: Cytoplasmic
General function: nitrogen compound metabolic process
Specific function: hydrolase activity, acting on carbon-nitrogen (but not peptide) bonds

Gene Ontology
Function: hydrolase activity, acting on carbon-nitrogen (but not peptide) bonds
Process: nitrogen compound metabolic process

Protein: hypothetical protein (PA4802)